a guanosine in RNA (cpd42784) in ModelSEED biochemistry

Formed in:
- H2O + an N(2)-(1-hydroxy-2-oxopropyl)-guanosine in RNA <=> H+ + Lactate + a guanosine in RNA (rxn54264)
- H2O + an N(2)-(1-hydroxy-2-oxoethyl)-guanosine in RNA <=> H+ + Glycolate + a guanosine in RNA (rxn54265)
Consumed in:
- Glyoxal + a guanosine in RNA <=> an N(2)-(1-hydroxy-2-oxoethyl)-guanosine in RNA (rxn54262)
- 2-Oxopropanal + a guanosine in RNA <=> an N(2)-(1-hydroxy-2-oxopropyl)-guanosine in RNA (rxn54263)
- S-Adenosyl-L-methionine + a guanosine in RNA <=> S-Adenosyl-homocysteine + an N(7)-methylguanosine in RNA (rxn54811)